Pathway: tRNA-queuosine biosynthesis
Organism: Brucella ovis (strain ATCC 25840 / 63/290 / NCTC 10512)

Class: tRNA modification

Member: S-adenosylmethionine:tRNA ribosyltransferase-isomerase, gene queA (BOV_1053), UniProt A5VQL9, EC 2.4.99.17
  7-aminomethyl-7-carbaguanosine(34) in tRNA + S-adenosyl-L-methionine = epoxyqueuosine(34) in tRNA + adenine + L-methionine + 2 H(+) [RHEA:32155]
  Location: Cytoplasm
  Evidence for the pathway: by sequence model
Member: NADPH-dependent 7-cyano-7-deazaguanine reductase, gene queF (BOV_1144), UniProt A5VQV8, EC 1.7.1.13
  7-aminomethyl-7-carbaguanine + 2 NADP(+) = 7-cyano-7-carbaguanine + 2 NADPH + 3 H(+) [RHEA:13409]
  Location: Cytoplasm
  Evidence for the pathway: by sequence model
